Toll like receptors
Organism: Homo sapiens
SIGNOR pathway: SIGNOR-TLR

Toll-like receptors (TLRs) play a key role in the innate immune system.

Causal relations, from stimulus to outcome:
- PAMPs (stimulus) [extracellular] up-regulates TLRs (protein family) [receptor] (indirect).
  Evidence (PMID 20404851; Homo sapiens): the discovery of Toll-like receptors (TLRs) in the mid-1990s showed that pathogen recognition by the innate immune system is instead actually specific, relying on germline-encoded pattern-recognition receptors (PRRs) that have evolved to detect components of foreign pathogens referred to as pathogen-associated molecular patterns (PAMPs)
- DAMPS (stimulus) [extracellular] up-regulates the activity of TLRs (protein family) [receptor] by binding.
  Evidence (PMID 25644504; Homo sapiens): The innate immune system is present in almost all multicellular organisms and its activation occurs in response to pathogens or tissue injury via pattern-recognition receptors (PRRs) that recognize pathogen-associated molecular patterns (PAMPs) or danger-associated molecular patterns (DAMPs)
- MAP3K1 (Mitogen-activated protein kinase kinase kinase 1) up-regulates MAP2K7 by phosphorylation at Ser271 (ISGRLVDsKAKTRSA), Thr275 (LVDSKAKtRSAGCAA).
  Evidence (PMID 9312068; Homo sapiens): Here we show that jnkk2, a novel member of the map kinase kinase family, was phosphorylated and activated by mekk1
- MAP3K1 up-regulates MAP2K6 by phosphorylation at Thr211 (LVDSVAKtIDAGCKP).
  Evidence (PMID 9712898; Homo sapiens): Both wild type and kinase-inactive mutant rip immunoprecipitates can active mkk6 in vitrohe sapks are activated by at least two meks, sapk/erk kinase-1 (sek1, also called mapk-kinase (mkk)) and mkk7
- MAP3K1 up-regulates the activity of MEK1/2 (protein family) by phosphorylation.
  Evidence (PMID 8131746; Mus musculus, NIH-3T3 cell): Phosphorylation at ser-218 and ser-222 by map kinase kinase kinases (raf or mekk1) positively regulates mek1 kinase activity.
- SARM1 (NAD(+) hydrolase SARM1) down-regulates TICAM1 by binding.
  Evidence (PMID 17667936; Mus musculus): SARM utilizes its TIR domain to negatively regulate TRIF
- TLRs (protein family: TLR4, TLR3, TLR5, TLR2, TLR1, TLR10, TLR9, TLR8, TLR7, TLR6) [receptor] up-regulates the activity of TLRs (protein family) [receptor] by binding.
  Evidence (PMID 24352680; Homo sapiens): Upon activation, tlrs hetero- or homodimerize inducing the recruitment of adaptor proteins via the cytoplasmic tir domain
- TLRs (protein family) [receptor] up-regulates the activity of TICAM1 by binding.
  Evidence (PMID 22664090; Mus musculus): To initiate the innate immune response, Toll-like receptors (TLRs) associate with cytoplasmic adaptor proteins through TIR (Toll/interleukin-1 receptor) domain interactions. The four principal signaling adaptor proteins include MyD88, MAL, TRIF and TRAM, and the fifth protein SARM, involved in negative regulation of TLR pathways, is usually considered a part of the TIR domain-containing adaptor protein group
- TLRs (protein family) [receptor] up-regulates the activity of TIRAP by binding.
  Evidence (PMID 20404851; Homo sapiens): These differences are explained by the discovery of TIR domain'containing adaptor molecules, including MyD88, TIRAP (Mal), TRIF and TRAM, which are recruited by distinct TLRs and activate distinct signaling pathways
- TLRs (protein family) [receptor] up-regulates the activity of TICAM2 by binding.
  Evidence (PMID 20404851; Homo sapiens): These differences are explained by the discovery of TIR domain'containing adaptor molecules, including MyD88, TIRAP (Mal), TRIF and TRAM, which are recruited by distinct TLRs and activate distinct signaling pathways
- MAP2K7 (Dual specificity mitogen-activated protein kinase kinase 7) up-regulates MAPK8 by phosphorylation at Thr183 (AGTSFMMtPYVVTRY), Tyr185 (TSFMMTPyVVTRYYR).
  Evidence (PMID 9312068; Homo sapiens): Jnk is activated by jnk-activating kinase 1 (jnkk1), a dual specificity protein kinase that phosphorylates jnk on threonine 183 and tyrosine 185 residues.
  Evidence (PMID 11062067; Homo sapiens): Jnk full activation requires the phosphorylation of a threonine and a tyrosine residue in a thr-pro-tyr motif, which can be catalysed by the protein kinases mitogen-activated protein kinase kinase (mkk)4 and mkk7. Mkk7 shows a striking preference for the threonine residue (thr-183).
- MAP2K6 (Dual specificity mitogen-activated protein kinase kinase 6) up-regulates the activity of MAP2K6 by phosphorylation.
  Evidence (PMID 10347227; Homo sapiens, HEK-293 cell): However, the autocatalytic activities of both mkk6 and mkk7 were enhanced by their coexpression with either mekk3 or mekk2.
- MAP2K6 up-regulates the activity of MAPK14 by phosphorylation at Tyr182 (TDDEMTGyVATRWYR), Thr180 (RHTDDEMtGYVATRW).
  Evidence (PMID 10480932; Homo sapiens): We have found that p38 mitogen-activated protein kinase, and its direct activator MKK6 are rapidly activated in response to TGF-beta.
  Evidence (PMID 8974401; Homo sapiens, COS-7 cell): A MAP kinase kinase kinase (MAPKKK), termed ASK1, was identified that activated two different subgroups of MAP kinase kinases (MAPKK), SEK1 (or MKK4) and MKK3/MAPKK6 (or MKK6), which in turn activated stress-activated protein kinase (SAPK, also known as JNK; c-Jun amino-terminal kinase) and p38 subgroups of MAP kinases, respectively.
  Evidence (PMID 8622669; Chlorocebus aethiops): These data indicate that mkk6 phosphorylates p38 map kinase on thr-180 and tyr-182, the sites of phosphorylation that activate p38 map kinase
- TICAM1 (TIR domain-containing adapter molecule 1) up-regulates the activity of TBK1 by binding.
  Evidence (PMID 14530355; Homo sapiens, HEK-293 cell): Toll/il-1 receptor domain-containing adaptor inducing ifn-beta (trif) associates with tnf receptor-associated factor 6 and tank-binding kinase 1, and activates two distinct transcription factors, nf-kappa b and ifn-regulatory factor-3, in the toll-like receptor signaling
- MEK1/2 (protein family: MAP2K2, MAP2K1) up-regulates ERK1/2 (protein family) by phosphorylation.
  Evidence (PMID 11971971; Homo sapiens): Mapk1 is phosphorylated by map2k1/mek1 and map2k2/mek2 on thr-185 and tyr-187 in response to external stimuli like insulin or ngf. Both phosphorylations are required for activity.
- MAPK8 (Mitogen-activated protein kinase 8) up-regulates IRF3 [nuclear factor] by phosphorylation at Ser173 (PCPQPLRsPSLDNPT).
  Evidence (PMID 19153595; Homo sapiens): In this study, we show that another kinase, c-jun-nh(2)-terminal kinase (jnk), phosphorylates irf3 on its n-terminal serine 173 residuejnk1 can synergize the action of irf3(5d), but not the s173a-irf3(5d) mutant
- TIRAP (Toll/interleukin-1 receptor domain-containing adapter protein) up-regulates the activity of MYD88 by binding.
  Evidence (PMID 25948473; Homo sapiens): Stimulation of Toll-like receptor (TLR) 4 leads to the activation of both MyD88-dependent and MyD88-independent pathways through the recruitment of adaptors TIRAP/MyD88 and TRIF/TRAM, respectively.
  Evidence (PMID 11544529; Homo sapiens): Here we describe a protein, Mal (MyD88-adapter-like), which joins MyD88 as a cytoplasmic TlR-domain-containing protein in the human genome. Mal activates NF-_B, Jun amino-terminal kinase and extracellular signal-regulated kinase-1 and -2.
- TICAM2 (TIR domain-containing adapter molecule 2) up-regulates the activity of TICAM1 by binding.
  Evidence (PMID 14519765; Homo sapiens, macrophage): Tram binds trif directly and recruits it to tlr4
- TBK1 (Serine/threonine-protein kinase TBK1) up-regulates the activity of IRF3 [nuclear factor] by phosphorylation at Ser398 (VDLHISNsHPLSLTS), Ser396 (NTVDLHIsNSHPLSL), Ser402 (ISNSHPLsLTSDQYK), Thr404 (NSHPLSLtSDQYKAY), Ser386 (ARVGGASsLENTVDL), Ser385 (MARVGGAsSLENTVD), Ser405 (SHPLSLTsDQYKAYL).
  Evidence (PMID 18440553; in vitro): Virus-induced phosphoactivation of irf-3, thought to be mediated directly or indirectly by ikk? And/or tbk1 occurs in the c-terminal region of irf-3 at seven ser/thr residues, 385sslentvdlhisnshplslts405 (fig. 1a).Within This region, irf-3 has two phosphorylation sites: site 1 includes ser385 and ser386, whereas site 2 includes ser396, ser398, ser402, ser405, and thr404.
  Evidence (PMID 14679297; Homo sapiens, T-lymphocyte): We show that purified recombinant ikk-epsilon and tbk1 directly phosphorylate the critical serine residues in irf3 allowing its translocation into the nucleus and production of interferon type i.
- TBK1 destabilizes NFKBIA by phosphorylation at Ser36 (RHDSGLDsMKDEEYE).
  Evidence (PMID 11815618; Homo sapiens): Nuclear factor-kappaB activation depends on phosphorylation and degradation of its inhibitor protein, IkapapB. TBK-1 and IKK-i phosphorylate Ser36 of IkappaBalpha.
- TBK1 up-regulates the activity of IKBKE by binding.
  Evidence (PMID 18353649; Homo sapiens): Whereas nemo assembles some but not all ikk complexes [12,13], recent reports provide strong experimental evidence for a role of tank [also called traf-interacting protein (i-traf)], nak-associated protein (nap1) and similar to nap1 tbk1 adaptor (sintbad) in the assembly of tbk1 and ikk-e kinase complexes that phosphorylate irf3 and irf7 and promote type i ifn gene induction
- ERK1/2 (protein family: MAPK3, MAPK1) up-regulates AP1 (complex) [nuclear factor] by phosphorylation at Thr232 (GGLPEVAtPESEEAF).
  Evidence (PMID 7816602; Homo sapiens): Phosphorylation of the c-fos and c-jun hob1 motif stimulates its activation capacity here we show that the hob1-containing activation domain of c-fos is stimulated by ha-ras in vivo and phosphorylated by a map kinase family member in vitro and that mutating t232 to ala abolishes both functions.
- NFKBIA (NF-kappa-B inhibitor alpha) down-regulates the activity of NfKb-p65/p50 (complex) [nuclear factor] by binding.
  Evidence (PMID 1340770; Homo sapiens): Nf-kappa b is an inducible transcription factor comprised of a 50-kd (p50) and a 65-kd (p65) subunit. Induction of nf-kappa b activity, which is a critical event in many signal transduction pathways, involves release from a cytoplasmic inhibitory protein, i kappa b, followed by translocation of the active transcription factor complex into the nucleus. we demonstrate by in vitro and in vivo methods that the recently cloned i kappa b/mad-3 interacts with both the p50 and p65 subunits of nf-kappa b
  Evidence (PMID 9914500; Homo sapiens): In nonstimulated cells, nf-kappab is present in the cytosol where it is complexed to its inhibitor ikappab however, we found that only one of the activities, namely the ikk1/2 complex, exists as a pre-assembled kinase-substrate complex in which the ikks are directly or indirectly associated with several nf-kappab-related and ikappab-related proteins: rela, relb, crel, p100, p105, ikappa balpha, ikappa bbeta and ikappa bepsilon.
- IKBKE (Inhibitor of nuclear factor kappa-B kinase subunit epsilon) up-regulates the activity of IRF3 [nuclear factor] by phosphorylation at Ser396 (NTVDLHIsNSHPLSL), Ser402 (ISNSHPLsLTSDQYK), Ser385 (MARVGGAsSLENTVD), Ser386 (ARVGGASsLENTVDL), Ser398 (VDLHISNsHPLSLTS), Ser405 (SHPLSLTsDQYKAYL), Thr404 (NSHPLSLtSDQYKAY).
  Evidence (PMID 18440553; in vitro): Virus-induced phosphoactivation of irf-3, thought to be mediated directly or indirectly by ikk? And/or tbk1 occurs in the c-terminal region of irf-3 at seven ser/thr residues, 385sslentvdlhisnshplslts405 (fig. 1a).Within This region, irf-3 has two phosphorylation sites: site 1 includes ser385 and ser386, whereas site 2 includes ser396, ser398, ser402, ser405, and thr404.
  Evidence (PMID 18440553; in vitro): Virus-induced phosphoactivation of irf-3, thought to be mediated directly or indirectly by ikkepsilon And/or tbk1 occurs in the c-terminal region of irf-3 at seven ser/thr residues, 385sslentvdlhisnshplslts405 (fig. 1a).Within This region, irf-3 has two phosphorylation sites: site 1 includes ser385 and ser386, whereas site 2 includes ser396, ser398, ser402, ser405, and thr404.
- IKBKE destabilizes NFKBIA by phosphorylation at Ser36 (RHDSGLDsMKDEEYE).
  Evidence (PMID 11815618): Nuclear factor-kappaB activation depends on phosphorylation and degradation of its inhibitor protein, IkapapB.  TBK-1 and IKK-i phosphorylate Ser36 of IkappaBalpha.
  Evidence (PMID 20717897; Homo sapiens, macrophage): The activated ikk complex then phosphorylates ikbalfa (an inhibitor of nf-kb) thereby targeting it for ubiquitination and proteasomal degradation.
- IKBKE up-regulates the activity of NfKb-p65/p50 (complex) [nuclear factor] by phosphorylation.
  Evidence (PMID 15489227; Homo sapiens): Constitutive and interleukin-1-inducible Phosphorylation of p65 NF-{kappa}B at Serine 536 Is Mediated by Multiple Protein Kinases Including I{kappa}B Kinase (IKK)-{alpha}, IKK{beta}, IKK{epsilon}, TRAF Family Member-Associated (TANK)-binding Kinase 1 (TBK1). Overexpressed ikkepsilon and tbk1 phosphorylate ser-536 in vivo and in vitro.
- MYD88 (Myeloid differentiation primary response protein MyD88) up-regulates the activity of IRAK1 by binding.
  Evidence (PMID 10217414; Mus musculus, EL-4 cell): Interleukin-1 (il-1) stimulates the association of the il-1 receptor-associated protein kinase (irak) with the heterodimer of il-iri and il-iracp via the adapter protein myd88. Myd88 binds to both irak (il-1 receptor-associated kinase) and the heterocomplex (the signaling complex) of the two receptor chains and thereby mediates the association of irak with the receptor.
- IRF3 (Interferon regulatory factor 3) [nuclear factor] up-regulates Immune_response (phenotype) (indirect).
  Evidence (PMID 12692549; Homo sapiens): The transcription factors interferon regulatory factor 3 (IRF3) and NF-B are required for the expression of many genes involved in the innate immune response.
- IRF3 [nuclear factor] up-regulates Interferon_Production (phenotype) (indirect).
  Evidence (PMID 20610653; Mus musculus, MEF cell): Type 1 IFNs are induced in a cell type-specific manner through Toll-like receptor and RIG-I-like receptor pathways, both of which activate interferon regulatory factors (IRFs) and nuclear factor _B (NF-_B) transcription factors.
- AP1 (complex: FOS, JUN) [nuclear factor] up-regulates the activity of Immune_response (phenotype) (indirect).
  Evidence (PMID 21561061; Homo sapiens): AP-1 regulates transcription of many genes involved in viralpathogenesis, including pro-inflammatory and antiviral cytokineslike IL-6,33IL-8,34RANTES,35MCP-1,19interferons,9etc., thatare characteristic of an infection. SARS pathology is the result ofan exacerbated pro-inflammatory immune response by cytokinesin the lungs of patients and in infected animal models.
- IRAK1 (Interleukin-1 receptor-associated kinase 1) up-regulates the activity of TRAF6 by binding.
  Evidence (PMID 8837778; Homo sapiens, HEK-293 cell): Il-1 treatment of 293 cells induces the association of traf6 with irak.
  Evidence (PMID 12242293; Homo sapiens): We now find that the phosphorylated IRAK in turn recruits TRAF6 to the receptor complex (complex I), which differs from the previous concept that IRAK interacts with TRAF6 after it leaves the receptor. IRAK then brings TRAF6 to TAK1
- NfKb-p65/p50 (complex: NFKB1, RELA) [nuclear factor] up-regulates Immune_response (phenotype) (indirect).
  Evidence (PMID 12692549; Homo sapiens): The transcription factors interferon regulatory factor 3 (IRF3) and NF-B are required for the expression of many genes involved in the innate immune response.
- NfKb-p65/p50 (complex) [nuclear factor] up-regulates Interferon_Production (phenotype) (indirect).
  Evidence (PMID 20610653; Mus musculus, MEF cell): Type 1 IFNs are induced in a cell type-specific manner through Toll-like receptor and RIG-I-like receptor pathways, both of which activate interferon regulatory factors (IRFs) and nuclear factor _B (NF-_B) transcription factors.
- TRAF6 (TNF receptor-associated factor 6) up-regulates the activity of TRAF6 by ubiquitination.
  Evidence (PMID 18758450; Homo sapiens): Here we report that the ubiquitin ligase (e3) traf6 interacts with a consensus motif present in tbetari. The tbetari-traf6 interaction is required for tgf-beta-induced autoubiquitylation of traf6 and subsequent activation of the tak1-p38/jnk pathway, which leads to apoptosis.
  Evidence (PMID 17135271; Homo sapiens, HEK-293 cell): These data establish a signaling cascade in which regulated site-specific Lys-63-linked TRAF6 auto-ubiquitination is the critical upstream mediator of IKK.
- TRAF6 up-regulates the activity of MAP3K7 by ubiquitination at Lys34 (NFEEIDYkEIEVEEV).
  Evidence (PMID 18758450; Homo sapiens): Intriguingly, TGF-beta-induced TRAF6-mediated Lys 63-linked polyubiquitylation of TAK1 Lys 34 correlates with TAK1 activation. Our data show that TGF-beta specifically activates TAK1 through interaction of TbetaRI with TRAF6, whereas activation of Smad2 is not dependent on TRAF6.
- TRAF6 up-regulates the activity of MAP3K8 (indirect).
  Evidence (PMID 16371247; Homo sapiens, HEK-293 cell): The activation of Cot-MKK1-ERK1/ERK2 signalling pathway by IL-1 is dependent on the activity of the transducer protein TRAF6.
- MAP3K7 (Mitogen-activated protein kinase kinase kinase 7) up-regulates the activity of MAP2K6 by phosphorylation.
  Evidence (PMID 11460167; Homo sapiens): The activity of tak1 to phosphorylate mkk6, which activates the jnk-p38 kinase pathway, is directly regulated by k63-linked polyubiquitination
  Evidence (PMID 21902831; Homo sapiens): Tak1 can phosphorylate and activate map kinase kinase 3/6 (mkk3/6), and numerous studies have demonstrated a requirement for mkk3/6 activity in the initiation of myoblast differentiation, again in a p38-dependent manner.
- MAP3K7 destabilizes NFKBIA (indirect).
  Evidence (PMID 9480845; Homo sapiens, HeLa cell): Overexpression of tak1 together with its activator protein, tak1 binding protein 1 (tab1), induced the nuclear translocation of nf-kappa b p50/p65 heterodimer accompanied by the degradation of i kappa b alpha and i kappa b beta, and the expression of kappa b-dependent reporter gene.
- MAP3K7 up-regulates the activity of NfKb-p65/p50 (complex) [nuclear factor] (indirect).
  Evidence (PMID 9480845; Homo sapiens): Overexpression of tak1 together with its activator protein, tak1 binding protein 1 (tab1), induced the nuclear translocation of nf-kappa b p50/p65 heterodimer accompanied by the degradation of i kappa b alpha and i kappa b beta, and the expression of kappa b-dependent reporter gene...[]...These Results suggest that tak1 induces nf-kappa b activation through a novel nik-independent signaling pathway
- MAP3K7 up-regulates IKK-complex (complex) by phosphorylation.
  Evidence (PMID 11460167; Homo sapiens): Tak1 kinase complex phosphorylates and activates ikk in a manner that depends on traf6 and ubc13-uev1a
- MAP3K7 up-regulates the activity of MAP2K3 by phosphorylation.
  Evidence (PMID 21902831; Homo sapiens, myoblast): TAK1 can phosphorylate and activate MAP kinase kinase 3/6 (MKK3/6), and numerous studies have demonstrated a requirement for MKK3/6 activity in the initiation of myoblast differentiation, again in a p38-dependent manner.
  Evidence (PMID 17299140; Mus musculus): Taken together, our data indicate that TAK1 and TAB1 play a pivotal role as upstream signal transducers activating the MKK3-p38 MAPK signaling cascade that leads to the induction of type I collagen expression by TGF-beta(1). In addition, our findings also suggest that TAK1 has a novel function in regulation of the steady-state protein levels of MKK3 and p38 MAPK.
- MAP3K7 up-regulates the activity of IKK-complex (complex) by phosphorylation.
  Evidence (PMID 21232017; Homo sapiens): Tak1 become activated and then phosphorilates and activates ikk2 whic in turn now phosphorylates ikba, marking it for k48-ubiquitination and proteasomal degradation.
- MAP3K8 (Mitogen-activated protein kinase kinase kinase 8) up-regulates MEK1/2 (protein family) by phosphorylation.
  Evidence (PMID 15466476; Homo sapiens, HEK-293 cell): Cot proteins were used in an in vitro kinase assay using mek as a substrate. Samples were analyzed by western blotting. As seen in the cascade activity assay only wild-type cot was active against mekregulation of cot is of great interest to the signaling field since the cot/mek/erk pathway potentially plays a role in the etiology of inflammatory autoimmune diseases.
  Evidence (PMID 8131746; Homo sapiens): Activation of mek family kinases requires phosphorylation of two conserved ser/thr residues.Phosphopeptide analysis demonstrated that serine residues 218 and 222 of human mek1 are the primary sites for phosphorylation by c-raf
- MAP2K3 (Dual specificity mitogen-activated protein kinase kinase 3) up-regulates the activity of MAPK14 by phosphorylation at Tyr182 (TDDEMTGyVATRWYR), Thr180 (RHTDDEMtGYVATRW).
  Evidence (PMID 8622669; Homo sapiens): Mkk3 is a protein kinase that phosphorylates and activates p38 map kinase but does not phosphorylate the related jnk or erk map kinases. MKK3 is therefore a specific activator of p38 MAP kinase that is independent of the JNK and ERK signaling pathways.
  Evidence (PMID 7839144; Chlorocebus aethiops): Two human MAP kinase kinases (MKK3 and MKK4) were cloned that phosphorylate and activate p38 MAP kinase.
  Evidence (PMID 8622669; Homo sapiens): Mkk3 is a protein kinase that phosphorylates and activates p38 map kinase but does not phosphorylate the related jnk or erk map kinases.
  Evidence (PMID 7535770; Homo sapiens, neutrophil, macrophage, monocyte): Recently, two map kinase kinases (mkk3 and mkk4) that activate p38 map kinase have been identified. the mechanism of p38 activation is mediated by dual phosphorylation on thr-180 and tyr-182.
- IKK-complex (complex: IKBKB, CHUK, IKBKG) destabilizes NFKBIA by phosphorylation at Ser36 (RHDSGLDsMKDEEYE).
  Evidence (PMID 9346241; Homo sapiens, HeLa cell): We described the purification of a 900 kda protein kinase complex, the ikb kinase (ikk), that phosphorylates ikbalfa and ikbbeta at the sites that mediate their ubiquitination and degradation
- IKK-complex (complex) down-regulates NFKBIA by phosphorylation at Ser36 (RHDSGLDsMKDEEYE), Ser32 (LLDDRHDsGLDSMKD).
  Evidence (PMID 21232017; Homo sapiens): Tak1 become activated and then phosphorilates and activates ikk2 which in turn now phosphorylates ikba, marking it for k48-ubiquitination and proteasomal degradation
  Evidence (PMID 9346241; Homo sapiens): We described the purification of a 900 kda protein kinase complex, the ikb kinase (ikk), that phosphorylates ikbalfa and ikbbeta at the sites that mediate their ubiquitination and degradation
- IKK-complex (complex) up-regulates NfKb-p65/p50 (complex) [nuclear factor] by phosphorylation.
  Evidence (PMID 15489227; Homo sapiens): Chromatographic fractionation of cell extracts allowed the identification of two distinct enzymatic activities phosphorylating ser-536. Peak 1 represents an unknown kinase, whereas peak 2 contained ikkalpha, ikkbeta, ikkepsilon, and tbk1. collectively, our results provide evidence for at least five kinases that converge on ser-536 of p65 and a novel function for this phosphorylation site in the recruitment of components of the basal transcriptional machinery to the interleukin-8 promoter.

Genes: CHUK, FOS, IKBKB, IKBKE, IKBKG, IRAK1, IRF3, JUN, MAP2K1, MAP2K2, MAP2K3, MAP2K6, MAP2K7, MAP3K1, MAP3K7, MAP3K8, MAPK1, MAPK14, MAPK3, MAPK8, MYD88, NFKB1, NFKBIA, RELA, SARM1, TBK1, TICAM1, TICAM2, TIRAP, TLR1, TLR10, TLR2, TLR3, TLR4, TLR5, TLR6, TLR7, TLR8, TLR9, TRAF6